Reaction: ADP-alpha-D-glucose (MNXM1105977) + D-glucose (MNXM1364061) = alpha,alpha-trehalose (MNXM1364185) + H(+) (MNXM1) + ADP (MNXM40333)
Mass and charge balanced.

The same reaction in each source database:
- KEGG: ADP-glucose + D-Glucose <=> alpha,alpha-Trehalose + ADP
- Rhea: ADP-alpha-D-glucose + D-glucose = alpha,alpha-trehalose + ADP + H(+)
- ModelSEED: D-Glucose + ADPglucose = ADP + TRHL

Names: ADP-glucose: D-glucose 1-alpha-D-glucosyltransferase; R08946; alpha,alpha-trehalose synthase
EC numbers: 2.4.1.245 (alpha,alpha-trehalose synthase)
Source identifiers: KEGG R08946, Rhea 25408, ModelSEED rxn13954
MetaNetX MNXR112436
